MEGF9 (Homo sapiens): relations recorded in Comparative Toxicogenomics Database

MEGF9 is affected by N(alpha)-methyl-L-tryptophan [PMID 31054353]; afimoxifene [PMID 16849584]; aflatoxin B1 [PMID 27153756, 30157460]; all-trans-retinoic acid [PMID 33167477]; benzo[a]pyrene [PMID 27901495]; benzo[a]pyrene diol epoxide I [PMID 19150397]; bilirubin IXalpha [PMID 20196124]; bisphenol A [PMID 29097150, 29275510, 30816183, 32145629, 32528016, 34585602 and 1 more]; butanal [PMID 26079696]; doxorubicin [PMID 29803840]; lead(0) [PMID 28903495]; methyl methanesulfonate [PMID 23649840]; nickel atom [PMID 23195993]; paracetamol [PMID 22230336, 33387578]; silicon dioxide [PMID 25895662]; sulforaphane [PMID 26833863]; tert-butyl hydroperoxide [PMID 15336504]; urethane [PMID 28818685]; valproic acid [PMID 23179753].